Pathway figure: Purine biosynthetic pathway, showing protein abundance changes for the P
Paper: Proteomics of Porphyromonas gingivalis within a model oral microbial community. Masae Kuboniwa, et al. BMC Microbiol. 2009;9:98-98. PMC2689231, F6
Candidate Homo sapiens genes, from OCR of the figure and alias matching: PURB, AIR, ADK, PURA

Caption: Purine biosynthetic pathway, showing protein abundance changes for the P. gingivalis-F. nucleatum-S. gordonii/P. gingivalis comparison. The protein names and arrows/squares follow the same conventions as in Fig. 5. RNA and DNA are shown in bold. GAR: 5-Phosphoribosyl glycinamide; FGAM: 5-phosphoribosyl-N-formylglycineamidine; FGAR: 1-(5'-Phosphoribosyl)-N-formylglycinamide; AICAR: 5'-phosphoribosyl-4-(N-succinocarboxamide)-5-aminoimidazole; AIR: 1-(5'-Phophoribosyl)-5-aminoimidazole; CAIR: 5'P-Ribosyl-4-carboxy-5-aminoimidazole; SAICAR: 5'P-Ribosyl-4-(N-succinocarboximide)-5-aminoimidazole; FAICAR: 1 (5'-Phosphoribosyl)-5-formamido-4-imidazole carboxamide.
